Organism: Homo sapiens
Assembly: Heterotetramer

Components:
LDHA (L-lactate dehydrogenase A chain, UniProt P00338), 3 copies
LDHB (L-lactate dehydrogenase B chain, UniProt P07195), 1 copy

Disease: Glycogen storage disease due to lactate dehydrogenase deficiency [MONDO:0016527]: an inherited metabolic disorder characterized either by defects in glycogen synthesis or defects in the breaking down of glycogen. It results either in the creation of abnormal forms of glycogen or accumulation of glycogen in the tissues.
EC: 1.1.1.27
Rhea reactions: RHEA:23444
Reactome: R-HSA-70504
Evidence: biological system reconstruction evidence based on paralogy evidence used in manual assertion (ECO:0005546)
References: PMID 24816116, PMID 15117937, PMID 33505966, PMID 31146503

Complex: L-lactate dehydrogenase complex, A3B1 variant
Complex Portal accession: CPX-6592
Also called: LHD-A3B1 complex; LHD-M3H1 complex; LHD-4 complex

Catalyzes the NAD(H)-dependent interconversion of lactate and pyruvate. Mainly expressed in kidney, placenta and pancreas.

Gene Ontology: L-lactate dehydrogenase activity (GO:0004459); lactate metabolic process (GO:0006089); oxidoreductase complex (GO:1990204)